D-ribose-binding periplasmic protein (rbsB, PA1946)

Organism: Pseudomonas aeruginosa PAO1
Location: Periplasm
General function: transport

Metabolites:
Adenosine triphosphate; ADP; beta-D-Ribopyranose; Hydrogen ion; Phosphate; Ribose; Water

Gene Ontology:
Process: transport